# Uncharacterized N-acetyltransferase YhbS (yhbS, b3156, UniProt P63417)

Organism: Escherichia coli K-12 MG1655
EC: 2.3.1.-
General function: N-acetyltransferase activity

## Gene Ontology
Function: N-acetyltransferase activity